3,5-dimethylaminophenol
Rattus norvegicus, Comparative Toxicogenomics Database, MeSH C000602261

Effects on cell and tissue processes:
- [3,5-dimethylaminophenol results in increased abundance of Reactive Oxygen Species] which results in decreased cerebral cortex development, in Fetus, Cerebral Cortex, Neurons (PMID 30590852)
- 3,5-dimethylaminophenol results in decreased dendrite arborization, in Cerebral Cortex, Neurons, Cells, Cultured (PMID 30590852)
- Acetylcysteine inhibits the reaction [3,5-dimethylaminophenol results in decreased dendrite arborization], in Cerebral Cortex, Neurons, Cells, Cultured (PMID 30590852)
- 3,5-dimethylaminophenol results in increased positive regulation of reactive oxygen species biosynthetic process, in Cerebral Cortex, Neurons, Cells, Cultured (PMID 30590852)
- Acetylcysteine inhibits the reaction [3,5-dimethylaminophenol results in increased positive regulation of reactive oxygen species biosynthetic process], in Cerebral Cortex, Neurons, Cells, Cultured (PMID 30590852)
